teriflunomide
Homo sapiens, Comparative Toxicogenomics Database, MeSH C527525

Teriflunomide results in decreased expression of mRNA:
- BCL2L1, CHDH, CYP24A1, DDX28, DHODH, FARS2, HSPA1L, MTFR2, TFB1M (PMID 29427785)
- CXCR1 (PMID 10076546)
- FASN (PMID 30364229)

Teriflunomide results in increased expression of mRNA:
- CYP2B6, CYP2C9, CYP3A4, G6PC1, NR1I3, PCK1 (PMID 30364229)
- BNIP3, OAT, SLC25A25 (PMID 29427785)
- IL10RA, TP53 (PMID 10076546)

Teriflunomide results in increased expression of protein:
- CCNA2, CCNE1, CDKN1A, GYPA (PMID 12181422)
- IL10RA, TP53 (PMID 10076546)

Teriflunomide results in decreased expression of protein:
- CCND2, CCNE1, CDC25A, RB1 (PMID 19174558)

Teriflunomide results in increased activity of protein:
- CYP2B6, CYP3A4, NR3C1 (PMID 30364229)
- HSF1 (PMID 34170685)

Teriflunomide results in decreased phosphorylation of protein:
- AKT1, EIF4EBP1, RPS6KB1 (PMID 19174558)

Teriflunomide results in decreased activity of protein:
- DHODH (PMID 9802339)

Teriflunomide affects the localization of protein mutant form:
- NR1I3 (PMID 30364229)

Interactions in context:
- teriflunomide inhibits the reaction [Ubiquinone affects the reaction [DHODH protein results in increased oxidation of 4,5-dihydroorotic acid]] (PMID 11248707)
- teriflunomide inhibits the reaction [EGF protein results in increased phosphorylation of EGFR protein] (PMID 30364229)
- [Colforsin co-treated with teriflunomide] results in increased expression of FASN mRNA (PMID 30364229)
- Colforsin inhibits the reaction [teriflunomide results in increased expression of G6PC1 mRNA] (PMID 30364229)
- Cytidine inhibits the reaction [teriflunomide results in increased expression of GYPA protein] (PMID 12181422)
- Uridine inhibits the reaction [teriflunomide results in increased expression of GYPA protein] (PMID 12181422)
- teriflunomide inhibits the reaction [TNF protein results in increased activity of LCK protein] (PMID 9973483)
- teriflunomide inhibits the reaction [TNF protein results in increased activity of MAP2K1 protein] (PMID 9973483)
- Ceramides inhibits the reaction [teriflunomide results in increased activity of [NFKB1 protein binds to RELA protein]] (PMID 9973483)
- Hydrogen Peroxide inhibits the reaction [teriflunomide results in increased activity of [NFKB1 protein binds to RELA protein]] (PMID 9973483)
- Lipopolysaccharides inhibits the reaction [teriflunomide results in increased activity of [NFKB1 protein binds to RELA protein]] (PMID 9973483)
- Okadaic Acid inhibits the reaction [teriflunomide results in increased activity of [NFKB1 protein binds to RELA protein]] (PMID 9973483)
- teriflunomide inhibits the reaction [TNF protein results in increased activity of [NFKB1 protein binds to RELA protein]] (PMID 9973483)
- teriflunomide inhibits the reaction [TNF protein results in increased expression of [NFKB1 protein binds to RELA protein]] (PMID 9973483)
- Tetradecanoylphorbol Acetate inhibits the reaction [teriflunomide results in increased activity of [NFKB1 protein binds to RELA protein]] (PMID 9973483)
- teriflunomide inhibits the reaction [TNF protein results in increased degradation of NFKBIA protein] (PMID 9973483)
- Mifepristone inhibits the reaction [teriflunomide results in increased activity of NR3C1 protein] (PMID 30364229)
- Colforsin inhibits the reaction [teriflunomide results in increased expression of PCK1 mRNA] (PMID 30364229)
- teriflunomide inhibits the reaction [TNF protein affects the localization of RELA protein] (PMID 9973483)

Effects on cell and tissue processes:
- teriflunomide inhibits the reaction [Glucose results in increased apoptotic process], in Podocytes, Cell Line (PMID 21600180)
- teriflunomide results in increased apoptotic process, in Plasma Cells, Cell Line, Tumor (PMID 19174558)
- teriflunomide results in increased apoptotic process, in HL-60 Cells (PMID 27374097)
- teriflunomide affects ATP metabolic process, in Liver, Cell Line (PMID 33460737)
- [teriflunomide affects ATP metabolic process] which results in decreased abundance of Adenosine Triphosphate, in Liver, Cell Line (PMID 33460737)
- teriflunomide results in decreased cell cycle, in Plasma Cells, Cell Line, Tumor (PMID 19174558)
- teriflunomide results in increased cell death, in Blood, Cell Line, Tumor (PMID 27099147)
- Bortezomib promotes the reaction [teriflunomide results in decreased cell population proliferation], in Plasma Cells, Cell Line, Tumor (PMID 19174558)
- Doxorubicin promotes the reaction [teriflunomide results in decreased cell population proliferation], in Plasma Cells, Cell Line, Tumor (PMID 19174558)
- Melphalan promotes the reaction [teriflunomide results in decreased cell population proliferation], in Plasma Cells, Cell Line, Tumor (PMID 19174558)
- teriflunomide results in decreased cell population proliferation, in Plasma Cells, Cell Line, Tumor (PMID 19174558)
- treosulfan promotes the reaction [teriflunomide results in decreased cell population proliferation], in Plasma Cells, Cell Line, Tumor (PMID 19174558)
- teriflunomide affects cellular respiration, in Liver, Cell Line (PMID 33460737)
- teriflunomide results in decreased NADH dehydrogenase (ubiquinone) activity, in Liver, Cell Line (PMID 33460737)
- Bongkrekic Acid inhibits the reaction [teriflunomide results in increased negative regulation of ATP biosynthetic process], in Hep G2 Cells (PMID 29427785)
- Cyclosporine inhibits the reaction [teriflunomide results in increased negative regulation of ATP biosynthetic process], in Hep G2 Cells (PMID 29427785)
- [Galactose co-treated with Glucose deficiency] promotes the reaction [teriflunomide results in increased negative regulation of ATP biosynthetic process], in Hep G2 Cells (PMID 29427785)
- teriflunomide results in increased negative regulation of ATP biosynthetic process, in Hep G2 Cells (PMID 29427785)
- Bongkrekic Acid inhibits the reaction [teriflunomide results in increased positive regulation of cell death], in Hep G2 Cells (PMID 29427785)
- Cyclosporine inhibits the reaction [teriflunomide results in increased positive regulation of cell death], in Hep G2 Cells (PMID 29427785)
- teriflunomide results in increased positive regulation of cell death, in Hep G2 Cells (PMID 29427785)
- Bongkrekic Acid inhibits the reaction [teriflunomide results in increased positive regulation of mitochondrial depolarization], in Hep G2 Cells (PMID 29427785)
- Cyclosporine inhibits the reaction [teriflunomide results in increased positive regulation of mitochondrial depolarization], in Hep G2 Cells (PMID 29427785)
- teriflunomide results in increased positive regulation of mitochondrial depolarization, in Hep G2 Cells (PMID 29427785)
